Acetylglucosamine
Mus musculus, Comparative Toxicogenomics Database, MeSH D000117

Acetylglucosamine analog results in increased expression of mRNA:
- Ifng, Il4 (PMID 21349367)

Acetylglucosamine analog binds to protein:
- Sele, Selp (PMID 12191509)

Acetylglucosamine analog results in increased secretion of protein:
- Ifng (PMID 21349367)

Interactions in context:
- [APP protein mutant form co-treated with PSEN1 protein mutant form] results in decreased abundance of Acetylglucosamine (PMID 39172838)
- PF-06840003 inhibits the reaction [[APP protein mutant form co-treated with PSEN1 protein mutant form] results in decreased abundance of Acetylglucosamine] (PMID 39172838)
- [Acetylglucosamine co-treated with Glucose] binds to PPARA protein (PMID 18812576)
- Acetylglucosamine inhibits the reaction [Glucose inhibits the reaction [Palmitoyl Coenzyme A analog binds to PPARA protein]] (PMID 18812576)
- [Acetylglucosamine analog binds to Biotin] which binds to SELE protein (PMID 12191509)
- [Acetylglucosamine analog binds to Biotin] which binds to SELP protein (PMID 12191509)

Effects on cell and tissue processes:
- [triptolide affects regulation of metabolic process] which results in increased abundance of Acetylglucosamine, in Liver (PMID 32835833)
